Pathway figure: MiR-21, miR-126, and miR-148a directly or indirectly regulate DNMT1 in SLE CD4+ T cells.A
Paper: Lupus T cells switched on by DNA hypomethylation via microRNAs?. Angela Ceribelli, et al. Arthritis Rheum. ;63(5):1177-1181. PMC3201744, F1
Automatic matches of the figure's words to Homo sapiens gene names (unchecked): DNMT1, EGFL7, CD70, CD4, TF, RASGRP1

Caption: MiR-21, miR-126, and miR-148a directly or indirectly regulate DNMT1 in SLE CD4+ T cells.A. MiR-148a and miR-126 directly regulate DNMT1 validated experimentally. In particular, miR-148a binds to the DNMT1 coding sequence, as predicted by the program RNA22, while miR-126 binds to the 3'-UTR region of DNMT1, as predicted by the program Microcosm.B. DNMT1 is directly or indirectly regulated in SLE CD4+ T cells and it triggers the over-expression of autoimmune-associated methylation-sensitive genes involved in SLE. In normal human T cells, gene hypermethylation controlled by DNMT1 blocks the transcription activity of RNA pol II, thus silencing autoimmune-related methylation-sensitive genes such as CD70, LFA-1(CD11a) and EGFL7. In SLE CD4+ T cells, promoter hypomethylation allows binding of transcriptional factors (TF) and recruiting of RNA pol II (step 1). This leads to the overexpression of autoimmune-related genes, including EGFL7 (step 2). Interestingly, miR-126 is encoded in the 7th intron of EGFL7. Thus the expression of EGFL7 leads to elevated levels of miR-126, which downregulates the production of DNMT1 in a reciprocal negative feedback (amplification) loop (step 3). Low level of DNMT1 leads to the hypomethylation status which maintains the aberrant autoimmune response (step 4). Other miRNAs contributing to decreased DNMT1 activity are miR-148a, through direct inhibition, and miR-21 which indirectly regulates DNMT1, by targeting RASGRP1 in the Ras-MAPK pathway, and thus also influencing DNMT1 protein levels.DNMT1=DNA methyltransferase 1; TF= transcription factor; RNA pol II= RNA polymerase II; RASGRP1= RAS guanyl-releasing protein 1; bp= base pairs.
